Ortholog: diguanylate cyclase
KEGG ortholog K20954
Symbol: acgB
EC: 2.7.7.65

## Pathways
Biofilm formation - Vibrio cholerae (map05111)

## Functional classification
Enzymes > 2. Transferases > 2.7  Transferring phosphorus-containing groups > 2.7.7  Nucleotidyltransferases > 2.7.7.65  diguanylate cyclase

## Cross-references
COG: COG2199
GO: 0052621

## References
Kovacikova G et al. Dual regulation of genes involved in acetoin biosynthesis and motility/biofilm formation by the virulence activator AphA and the acetate-responsive LysR-type regulator AlsR in Vibrio cholerae. Mol Microbiol 57:420-33 (2005) doi:10.1111/j.1365-2958.2005.04700.x
